Glycosphingolipid metabolism in Homo sapiens
Subsystem of Recon3D flux-consistent model, a genome-scale metabolic model of Homo sapiens, version 3.01. It holds 71 reactions and 54 genes.

1. N-Acylsphingosine Galactosyltransferase (RE2677E), EC 2.4.1.47
   Uridine-5'-Diphosphate-D-Galactose + N-Acylsphingosine => H+ + Uridine Diphosphate + D-Galactosyl-N-Acylsphingosine  (extracellular space)
   Evidence: PMID 423891, 9125199
   Note: IT - fixed proton

2. N-Acylsphingosine Galactosyltransferase (RE2677G), EC 2.4.1.47
   Uridine-5'-Diphosphate-D-Galactose + N-Acylsphingosine => H+ + Uridine Diphosphate + D-Galactosyl-N-Acylsphingosine  (Golgi apparatus)
   Evidence: PMID 423891, 9125199

3. RE2666G
   Uridine-5'-Diphosphate-D-Galactose + D-Galactosyl-N-Acylsphingosine => H+ + Uridine Diphosphate + Digalactosylceramide  (Golgi apparatus)
   Genes: B4GALT6
   Evidence: PMID 7930586

4. N-Acylsphingosine Galactosyltransferase (RE2677N), EC 2.4.1.47
   Uridine-5'-Diphosphate-D-Galactose + N-Acylsphingosine => H+ + Uridine Diphosphate + D-Galactosyl-N-Acylsphingosine  (nucleus)
   Evidence: PMID 423891, 9125199
   Note: IT - fixed proton

5. N-Acylsphingosine Galactosyltransferase (RE2677R), EC 2.4.1.47
   N-Acylsphingosine + Uridine-5'-Diphosphate-D-Galactose => H+ + Uridine Diphosphate + D-Galactosyl-N-Acylsphingosine  (endoplasmic reticulum)
   Genes: UGT8 or B4GALT6
   Evidence: PMID 423891, 9125199
   Note: IT - fixed proton

6. Galactosylceramidase (RE2717L), EC 3.2.1.46
   H2O + Psychosine => Sphingosine + D-Galactose  (lysosome)
   Genes: GALC
   Evidence: PMID 8281145

7. Re2675C2 (RE2675C2), EC 2.7.1.91
   Oxygen + H+ + NADPH + Dihydroceramide => 2 H2O + NADP+ + N-Acylsphingosine  (cytosol)
   Evidence: PMID 22041191
   Note: taken from adipocyte model

8. N-Acylsphingosine Galactosyltransferase (RE2677C), EC 2.4.1.47
   Uridine-5'-Diphosphate-D-Galactose + N-Acylsphingosine => H+ + Uridine Diphosphate + D-Galactosyl-N-Acylsphingosine  (cytosol)
   Evidence: PMID 423891, 9125199

9. RE2666 (RE2666C)
   Uridine-5'-Diphosphate-D-Galactose + D-Galactosyl-N-Acylsphingosine => H+ + Uridine Diphosphate + Digalactosylceramide  (cytosol)
   Evidence: PMID 7930586

10. UDP-Alpha-D-Galactose:Sphingosine 1-Beta-Galactosyltransferase (HMR_0912), EC 2.4.1.23
   Uridine-5'-Diphosphate-D-Galactose + Sphingosine <=> H+ + Uridine Diphosphate + Psychosine  (cytosol)

11. Galactosylceramidase (HMR_0793), EC 3.2.1.46
   H2O + D-Galactosyl-N-Acylsphingosine => N-Acylsphingosine + D-Glucose  (lysosome)
   Genes: GALC

12. Alpha-Galactosidase (HMR_0803), EC 3.2.1.22
   H2O + Trihexosyl Ceramide => Galactosyl Glucosyl Ceramide + D-Galactose  (cytosol)
   Genes: GLA

13. (N-Acetylneuraminyl)-Galactosylglucosylceramide N-Acetylgalactosaminyltransferase (HMR_0815), EC 2.4.1.92
   Galactosyl Glucosyl Ceramide + Uridine-5'-Diphosphate-N-Acetyl-D-Galactosamine => H+ + Uridine Diphosphate + Gibberellin A2  (cytosol)
   Genes: B4GALNT1

14. Ganglioside Galactosyltransferase (HMR_0816), EC 2.4.1.62
   Uridine-5'-Diphosphate-D-Galactose + Gibberellin A2 => H+ + Uridine Diphosphate + Gibberellin A1  (cytosol)
   Genes: B3GALT4 or B3GALT4

15. Beta-Galactoside Alpha-2, 3-Sialyltransferase (HMR_0817), EC 2.4.99.4
   Cytidine-5'-Monophosphate-N-Acetyl-Beta-Neuraminate + Gibberellin A1 => H+ + Cytidine 5'-Monophosphate + Gm1B  (cytosol)
   Genes: ST3GAL1 or ST3GAL4 or ST3GAL2

16. HMR 0822 (HMR_0822), EC 2.4.99.-
   Cytidine-5'-Monophosphate-N-Acetyl-Beta-Neuraminate + Gm1B => H+ + Cytidine 5'-Monophosphate + Gd1C  (cytosol)
   Genes: ST8SIA5

17. HMR 0823 (HMR_0823), EC 2.4.99.-, 2.4.99.7
   Cytidine-5'-Monophosphate-N-Acetyl-Beta-Neuraminate + Gm1B => H+ + Cytidine 5'-Monophosphate + N-Acetylneuraminosyl-D-Galactosyl-N-Acetyl-D-Galactosaminyl-(N-Acetylneuraminosyl)-D-Galactosyl-D-Glucosylceramide Dianion  (cytosol)
   Genes: ST6GALNAC5 or ST6GALNAC4 or ST6GALNAC6 or ST6GALNAC3

18. HMR 0839 (HMR_0839), EC 2.4.99.-
   Cytidine-5'-Monophosphate-N-Acetyl-Beta-Neuraminate + N-Acetylneuraminosyl-D-Galactosyl-N-Acetyl-D-Galactosaminyl-(N-Acetylneuraminosyl)-D-Galactosyl-D-Glucosylceramide Dianion => H+ + Cytidine 5'-Monophosphate + Gt1A  (cytosol)
   Genes: ST8SIA5

19. Alpha-N-Acetylneuraminate Alpha-2, 8-Sialyltransferase (HMR_0854), EC 2.4.99.8
   Cytidine-5'-Monophosphate-N-Acetyl-Beta-Neuraminate + Gt1A => H+ + Cytidine 5'-Monophosphate + Gq1B  (cytosol)
   Genes: ST8SIA1

20. Exo-Alpha-Sialidase (HMR_0847), EC 3.2.1.18
   H2O + Gq1B => N-Acetylneuraminate + Gt1B  (cytosol)
   Genes: NEU2 or NEU3 or NEU4 or NEU1 or NEU1 or NEU1

21. HMR 0846 (HMR_0846), EC 2.4.99.-
   Cytidine-5'-Monophosphate-N-Acetyl-Beta-Neuraminate + Gt1B => H+ + Cytidine 5'-Monophosphate + Gq1B  (cytosol)
   Genes: ST8SIA5

22. HMR 0848 (HMR_0848), EC 2.4.99.-
   Cytidine-5'-Monophosphate-N-Acetyl-Beta-Neuraminate + Gt1B => H+ + Cytidine 5'-Monophosphate + Gq1Balpha  (cytosol)
   Genes: ST6GALNAC6

23. Alpha-N-Acetylneuraminate Alpha-2, 8-Sialyltransferase (HMR_0853), EC 2.4.99.8
   Cytidine-5'-Monophosphate-N-Acetyl-Beta-Neuraminate + N-Acetylneuraminosyl-D-Galactosyl-N-Acetyl-D-Galactosaminyl-(N-Acetylneuraminosyl)-D-Galactosyl-D-Glucosylceramide Dianion => H+ + Cytidine 5'-Monophosphate + Gt1B  (cytosol)
   Genes: ST8SIA1

24. Beta-Galactosidase (HMR_0819), EC 3.2.1.23
   H2O + Gibberellin A1 => D-Galactose + Gibberellin A2  (cytosol)
   Genes: LCT or GLB1L or GLB1

25. Beta-N-Acetylhexosaminidase (HMR_0821), EC 3.2.1.52
   H2O + Gibberellin A2 => Galactosyl Glucosyl Ceramide + N-Acetyl-D-Galactosamine  (cytosol)
   Genes: HEXB or HEXD or HEXA

26. Lactosylceramide Alpha-2, 3-Sialyltransferase (HMR_0824), EC 2.4.99.9
   Galactosyl Glucosyl Ceramide + Cytidine-5'-Monophosphate-N-Acetyl-Beta-Neuraminate => H+ + Cytidine 5'-Monophosphate + Alpha-N-Acetylneuraminosyl-(2->3)-Beta-D-Galactosyl-(1->4)-Beta-D-Glucosylceramide  (cytosol)
   Genes: ST3GAL5

27. Exo-Alpha-Sialidase (HMR_0825), EC 3.2.1.18
   H2O + Alpha-N-Acetylneuraminosyl-(2->3)-Beta-D-Galactosyl-(1->4)-Beta-D-Glucosylceramide => Galactosyl Glucosyl Ceramide + N-Acetylneuraminate  (cytosol)
   Genes: NEU2 or NEU3 or NEU4 or NEU1 or NEU1 or NEU1

28. Lactosylceramide 1, 3-N-Acetyl-Beta-D-Glucosaminyltransferase (HMR_0859), EC 2.4.1.206
   Galactosyl Glucosyl Ceramide + Uridine-5'-Diphosphate-N-Acetyl-Alpha-D-Glucosamine => H+ + Uridine Diphosphate + Lactotriaosylceramide  (cytosol)
   Genes: B3GNT5

29. Glucosaminylgalactosylglucosylceramide Beta-Galactosyltransferase (HMR_0860), EC 2.4.1.86
   Uridine-5'-Diphosphate-D-Galactose + Lactotriaosylceramide => H+ + Uridine Diphosphate + D-Glucosylceramide  (cytosol)
   Genes: B3GALT2 or B3GALT1 or B3GALT5

30. Galactoside 2-Alpha-L-Fucosyltransferase (HMR_0864), EC 2.4.1.69
   Guanosine-5'-Diphosphate-L-Fucose + D-Glucosylceramide => H+ + GDP + Fuc-alpha1->2Gal-beta1->3GlcNAc-beta1->3Gal-beta1->4Glc-beta1-1'Cer  (cytosol)
   Genes: FUT1 or FUT2

31. HMR 0867 (HMR_0867), EC 2.4.1.40
   Uridine-5'-Diphosphate-N-Acetyl-D-Galactosamine + Fuc-alpha1->2Gal-beta1->3GlcNAc-beta1->3Gal-beta1->4Glc-beta1-1'Cer => H+ + Uridine Diphosphate + Type Ia Glycolipid  (cytosol)
   Genes: ABO or ABO

32. 3-Galactosyl-N-Acetylglucosaminide 4-Alpha-L-Fucosyltransferase (HMR_0870), EC 2.4.1.65
   Guanosine-5'-Diphosphate-L-Fucose + Type Ia Glycolipid => H+ + GDP + (Gal)2 (GalNac)1 (Glc)1 (GlcNac)1 (LFuc)2 (Cer)1  (cytosol)
   Genes: FUT5 or FUT6 or FUT3

33. 3-Galactosyl-N-Acetylglucosaminide 4-Alpha-L-Fucosyltransferase (HMR_0873), EC 2.4.1.65
   H+ + GDP + (Gal)3 (Glc)1 (GlcNac)1 (LFuc)2 (Cer)1 <=> Guanosine-5'-Diphosphate-L-Fucose + Gal-Alpha1->3(Fuc-Alpha1->2)Gal-Beta1->3GlcNac-Beta1->3LacCer  (cytosol)
   Genes: FUT5 or FUT6 or FUT3

34. 4-Galactosyl-N-Acetylglucosaminide 3-Alpha-L-Fucosyltransferase (HMR_0878), EC 2.4.1.152, 2.4.1.-
   Guanosine-5'-Diphosphate-L-Fucose + Alpha-N-Acetylneuraminyl-2,3-Beta-D-Galactosyl-1,4-N-Acetyl-Beta-D-Glucosaminyl-1,3-Beta-D-Galactosyl-1,4-D-Glucosylceramide => H+ + GDP + Iv3-A-Neuac,Iii3-A-Fuc-Nlc4Cer  (cytosol)
   Genes: FUT9 or FUT7 or FUT4

35. Galactoside 2-Alpha-L-Fucosyltransferase (HMR_0908), EC 2.4.1.69
   Guanosine-5'-Diphosphate-L-Fucose + Lactoisooctaosylceramide ((Gal)4 (Glc)1 (GlcNAc)3 (Cer)1) => GDP + Monofucosyllactoisooctaosylceramide  (cytosol)
   Genes: FUT1 or FUT2

36. Galactoside 2-Alpha-L-Fucosyltransferase (HMR_0909), EC 2.4.1.69
   Guanosine-5'-Diphosphate-L-Fucose + Monofucosyllactoisooctaosylceramide => GDP + (Gal)4 (Glc)1 (GlcNAc)3 (LFuc)2 (Cer)1  (cytosol)
   Genes: FUT1 or FUT2

37. 4-Galactosyl-N-Acetylglucosaminide 3-Alpha-L-Fucosyltransferase (HMR_0911), EC 2.4.1.152, 2.4.1.65, 2.4.1.-
   Guanosine-5'-Diphosphate-L-Fucose + Nlc6Cer => H+ + GDP + Iii3Fuc-Nlc6Cer  (cytosol)
   Genes: FUT5 or FUT6 or FUT3 or FUT9 or FUT4

38. Fucosylgalactoside 3-Alpha-Galactosyltransferase (HMR_0868), EC 2.4.1.37
   Uridine-5'-Diphosphate-D-Galactose + Fuc-alpha1->2Gal-beta1->3GlcNAc-beta1->3Gal-beta1->4Glc-beta1-1'Cer => H+ + Uridine Diphosphate + Gal-Alpha1->3(Fuc-Alpha1->2)Gal-Beta1->3GlcNac-Beta1->3LacCer  (cytosol)
   Genes: ABO or ABO

39. HMR 0875 (HMR_0875), EC 2.4.1.-
   Uridine-5'-Diphosphate-D-Galactose + Lactotriaosylceramide => H+ + Uridine Diphosphate + Paragloboside  (cytosol)
   Genes: B4GALT1 or B4GALT2 or B4GALT4 or B4GALT3

40. Neolactotetraosylceramide Alpha-2, 3-Sialyltransferase (HMR_0876), EC 2.4.99.10
   Cytidine-5'-Monophosphate-N-Acetyl-Beta-Neuraminate + Paragloboside => H+ + Cytidine 5'-Monophosphate + Alpha-N-Acetylneuraminyl-2,3-Beta-D-Galactosyl-1,4-N-Acetyl-Beta-D-Glucosaminyl-1,3-Beta-D-Galactosyl-1,4-D-Glucosylceramide  (cytosol)
   Genes: ST3GAL6

41. Alpha-N-Acetylneuraminate Alpha-2, 8-Sialyltransferase (HMR_0877), EC 2.4.99.8
   Cytidine-5'-Monophosphate-N-Acetyl-Beta-Neuraminate + Alpha-N-Acetylneuraminyl-2,3-Beta-D-Galactosyl-1,4-N-Acetyl-Beta-D-Glucosaminyl-1,3-Beta-D-Galactosyl-1,4-D-Glucosylceramide => H+ + 3',8'-LD1 + Cytidine 5'-Monophosphate  (cytosol)
   Genes: ST8SIA1

42. N-Acetyllactosaminide Beta-1, 3-N-Acetylglucosaminyltransferase (HMR_0889), EC 2.4.1.149, 2.4.1.-
   Uridine-5'-Diphosphate-N-Acetyl-Alpha-D-Glucosamine + Paragloboside => H+ + Uridine Diphosphate + N-Acetyl-D-Glucosaminyl-1,3-Beta-D-Galactosyl-1,4-N-Acetyl-Beta-D-Glucosaminyl-1,3-Beta-D-Galactosyl-1,4-Beta-D-Glucosylceramide  (cytosol)
   Genes: B3GNT2 or B4GAT1 or B3GNT4 or B3GNT3

43. HMR 0890 (HMR_0890), EC 2.4.1.-
   Uridine-5'-Diphosphate-D-Galactose + N-Acetyl-D-Glucosaminyl-1,3-Beta-D-Galactosyl-1,4-N-Acetyl-Beta-D-Glucosaminyl-1,3-Beta-D-Galactosyl-1,4-Beta-D-Glucosylceramide => H+ + Uridine Diphosphate + Nlc6Cer  (cytosol)
   Genes: B4GALT1 or B4GALT2 or B4GALT4 or B4GALT3

44. HMR 0906 (HMR_0906), EC 2.4.1.150
   Uridine-5'-Diphosphate-N-Acetyl-Alpha-D-Glucosamine + Nlc6Cer => H+ + Uridine Diphosphate + (Gal)3 (Glc)1 (Glcnac)3 (Cer)1  (cytosol)
   Genes: GCNT2

45. HMR 0907 (HMR_0907), EC 2.4.1.-
   Uridine-5'-Diphosphate-D-Galactose + (Gal)3 (Glc)1 (Glcnac)3 (Cer)1 => Uridine Diphosphate + Lactoisooctaosylceramide ((Gal)4 (Glc)1 (GlcNAc)3 (Cer)1)  (cytosol)

46. HMR 0910 (HMR_0910), EC 2.4.99.10
   Cytidine-5'-Monophosphate-N-Acetyl-Beta-Neuraminate + Nlc6Cer => H+ + Vi3Neuac-Nlc6Cer + Cytidine 5'-Monophosphate  (cytosol)
   Genes: ST3GAL6

47. (N-Acetylneuraminyl)-Galactosylglucosylceramide N-Acetylgalactosaminyltransferase (HMR_0827), EC 2.4.1.92
   Uridine-5'-Diphosphate-N-Acetyl-D-Galactosamine + Alpha-N-Acetylneuraminosyl-(2->3)-Beta-D-Galactosyl-(1->4)-Beta-D-Glucosylceramide => H+ + Uridine Diphosphate + N-Acetyl-Beta-D-Galactosaminyl-(1->4)-[Alpha-N-Acetylneuraminosyl-(2->3)]-Beta-D-Galactosyl-Beta-D-Glucosyl-(1<->1)-Ceramide Anion  (cytosol)
   Genes: B4GALNT1

48. Beta-N-Acetylhexosaminidase (HMR_0828), EC 3.2.1.52
   H2O + N-Acetyl-Beta-D-Galactosaminyl-(1->4)-[Alpha-N-Acetylneuraminosyl-(2->3)]-Beta-D-Galactosyl-Beta-D-Glucosyl-(1<->1)-Ceramide Anion => N-Acetyl-D-Galactosamine + Alpha-N-Acetylneuraminosyl-(2->3)-Beta-D-Galactosyl-(1->4)-Beta-D-Glucosylceramide  (cytosol)
   Genes: HEXB or HEXD or HEXA

49. Alpha-N-Acetylneuraminate Alpha-2, 8-Sialyltransferase (HMR_0841), EC 2.4.99.8
   Cytidine-5'-Monophosphate-N-Acetyl-Beta-Neuraminate + Alpha-N-Acetylneuraminosyl-(2->3)-Beta-D-Galactosyl-(1->4)-Beta-D-Glucosylceramide => H+ + Cytidine 5'-Monophosphate + Gd3  (cytosol)
   Genes: ST8SIA1

50. (N-Acetylneuraminyl)-Galactosylglucosylceramide N-Acetylgalactosaminyltransferase (HMR_0842), EC 2.4.1.92
   Gd3 + Uridine-5'-Diphosphate-N-Acetyl-D-Galactosamine => H+ + Uridine Diphosphate + GalNac-Beta1->4(Neuac-Alpha2->8Neuac2->3)Gal-Beta1->4Glc-Beta1->1'Cer  (cytosol)
   Genes: B4GALNT1

51. Ganglioside Galactosyltransferase (HMR_0843), EC 2.4.1.62
   Uridine-5'-Diphosphate-D-Galactose + GalNac-Beta1->4(Neuac-Alpha2->8Neuac2->3)Gal-Beta1->4Glc-Beta1->1'Cer => H+ + Uridine Diphosphate + Gd1B  (cytosol)
   Genes: B3GALT4 or B3GALT4

52. Beta-Galactoside Alpha-2, 3-Sialyltransferase (HMR_0844), EC 2.4.99.4
   Cytidine-5'-Monophosphate-N-Acetyl-Beta-Neuraminate + Gd1B => H+ + Cytidine 5'-Monophosphate + Gt1B  (cytosol)
   Genes: ST3GAL1 or ST3GAL4 or ST3GAL2

53. Alpha-N-Acetylneuraminate Alpha-2, 8-Sialyltransferase (HMR_0855), EC 2.4.99.8, 2.4.99.-
   Cytidine-5'-Monophosphate-N-Acetyl-Beta-Neuraminate + Gd3 => H+ + Cytidine 5'-Monophosphate + Gt3  (cytosol)
   Genes: ST8SIA5 or ST8SIA1

54. Ganglioside Galactosyltransferase (HMR_0829), EC 2.4.1.62
   Uridine-5'-Diphosphate-D-Galactose + N-Acetyl-Beta-D-Galactosaminyl-(1->4)-[Alpha-N-Acetylneuraminosyl-(2->3)]-Beta-D-Galactosyl-Beta-D-Glucosyl-(1<->1)-Ceramide Anion => H+ + Uridine Diphosphate + Ganglioside Gm1  (cytosol)
   Genes: B3GALT4 or B3GALT4

55. Beta-Galactosidase (HMR_0830), EC 3.2.1.23
   H2O + Ganglioside Gm1 => D-Galactose + N-Acetyl-Beta-D-Galactosaminyl-(1->4)-[Alpha-N-Acetylneuraminosyl-(2->3)]-Beta-D-Galactosyl-Beta-D-Glucosyl-(1<->1)-Ceramide Anion  (cytosol)
   Genes: LCT or GLB1L or GLB1

56. Alpha-N-Acetylneuraminate Alpha-2, 8-Sialyltransferase (HMR_0851), EC 2.4.99.8
   Cytidine-5'-Monophosphate-N-Acetyl-Beta-Neuraminate + N-Acetyl-Beta-D-Galactosaminyl-(1->4)-[Alpha-N-Acetylneuraminosyl-(2->3)]-Beta-D-Galactosyl-Beta-D-Glucosyl-(1<->1)-Ceramide Anion => H+ + Cytidine 5'-Monophosphate + GalNac-Beta1->4(Neuac-Alpha2->8Neuac2->3)Gal-Beta1->4Glc-Beta1->1'Cer  (cytosol)
   Genes: ST8SIA1

57. Beta-Galactoside Alpha-2, 3-Sialyltransferase (HMR_0837), EC 2.4.99.4
   Cytidine-5'-Monophosphate-N-Acetyl-Beta-Neuraminate + Ganglioside Gm1 => H+ + Cytidine 5'-Monophosphate + N-Acetylneuraminosyl-D-Galactosyl-N-Acetyl-D-Galactosaminyl-(N-Acetylneuraminosyl)-D-Galactosyl-D-Glucosylceramide Dianion  (cytosol)
   Genes: ST3GAL1 or ST3GAL4 or ST3GAL2

58. Alpha-N-Acetylneuraminate Alpha-2, 8-Sialyltransferase (HMR_0852), EC 2.4.99.8
   Cytidine-5'-Monophosphate-N-Acetyl-Beta-Neuraminate + Ganglioside Gm1 => H+ + Cytidine 5'-Monophosphate + Gd1B  (cytosol)
   Genes: ST8SIA1

59. Lactosylceramide Alpha-2, 3-Sialyltransferase (HMR_0849), EC 2.4.99.9
   Cytidine-5'-Monophosphate-N-Acetyl-Beta-Neuraminate + Gibberellin A2 => H+ + Cytidine 5'-Monophosphate + N-Acetyl-Beta-D-Galactosaminyl-(1->4)-[Alpha-N-Acetylneuraminosyl-(2->3)]-Beta-D-Galactosyl-Beta-D-Glucosyl-(1<->1)-Ceramide Anion  (cytosol)
   Genes: ST6GALNAC2 or ST3GAL5

60. Lactosylceramide Alpha-2, 3-Sialyltransferase (HMR_0820), EC 2.4.99.9
   Cytidine-5'-Monophosphate-N-Acetyl-Beta-Neuraminate + Gibberellin A1 => H+ + Cytidine 5'-Monophosphate + Ganglioside Gm1  (cytosol)
   Genes: ST3GAL5

61. Globotriaosylceramide 3-Beta-N-Acetylgalactosaminyltransferase (HMR_0805), EC 2.4.1.79
   Trihexosyl Ceramide + Uridine-5'-Diphosphate-N-Acetyl-D-Galactosamine => H+ + Uridine Diphosphate + Globoside  (cytosol)
   Genes: B3GALNT1

62. Beta-N-Acetylhexosaminidase (HMR_0807), EC 3.2.1.52
   H2O + Globoside => Trihexosyl Ceramide + N-Acetyl-D-Galactosamine  (cytosol)
   Genes: HEXB or HEXD or HEXA

63. HMR 0809 (HMR_0809), EC 2.4.1.-
   Uridine-5'-Diphosphate-D-Galactose + Globoside => H+ + Uridine Diphosphate + Galactosylgloboside  (cytosol)

64. Beta-Galactoside Alpha-2, 3-Sialyltransferase (HMR_0812), EC 2.4.99.4
   Cytidine-5'-Monophosphate-N-Acetyl-Beta-Neuraminate + Galactosylgloboside => Cytidine 5'-Monophosphate + Monosialylgalactosylgloboside  (cytosol)
   Genes: ST3GAL1 or ST3GAL4 or ST3GAL2

65. Alpha-N-Acetylneuraminate Alpha-2, 8-Sialyltransferase (HMR_0814), EC 2.4.99.8
   Uridine-5'-Diphosphate-N-Acetyl-D-Galactosamine + Monosialylgalactosylgloboside => Uridine Diphosphate + V3(Neuac)2-Gb5Cer ((Gal)3 (GalNAc)1 (Glc)1 (Neu5Ac)2 (Cer)1)  (cytosol)
   Genes: ST8SIA1

66. Globoside Alpha-N-Acetylgalactosaminyltransferase (HMR_0810), EC 2.4.1.88
   Globoside + Uridine-5'-Diphosphate-N-Acetyl-D-Galactosamine => H+ + Uridine Diphosphate + N-Acetyl-D-galactosaminyl-N-Acetyl-D-galactosaminyl-1,3-D-galactosyl-1,4-D-galactosyl-1,4-D-glucosylceramide  (cytosol)
   Genes: GBGT1

67. Alpha-N-Acetylgalactosaminidase (HMR_0811), EC 3.2.1.49
   H2O + N-Acetyl-D-galactosaminyl-N-Acetyl-D-galactosaminyl-1,3-D-galactosyl-1,4-D-galactosyl-1,4-D-glucosylceramide => N-Acetyl-D-Galactosamine + Globoside  (cytosol)
   Genes: NAGA

68. Globotriaosylceramide 3-Beta-N-Acetylgalactosaminyltransferase (HMR_0806), EC 2.4.1.79
   Uridine-5'-Diphosphate-N-Acetyl-D-Galactosamine + Trihexosyl Ceramide => H+ + Globoside + Uridine Diphosphate  (lysosome)
   Genes: B3GALNT1

69. Beta-N-Acetylhexosaminidase (HMR_0808), EC 3.2.1.52
   H2O + Globoside => N-Acetyl-D-Galactosamine + Trihexosyl Ceramide  (lysosome)
   Genes: HEXB or HEXD or HEXA

70. HMR 0835 (HMR_0835), EC 2.4.1.92
   N-Acetyl-Beta-D-Galactosaminyl-(1->4)-[Alpha-N-Acetylneuraminosyl-(2->3)]-Beta-D-Galactosyl-Beta-D-Glucosyl-(1<->1)-Ceramide Anion + Gm2A => Gm2A:Gm2-Ganglioside  (lysosome)
   Genes: GM2A

71. Beta-N-Acetylhexosaminidase (HMR_0836), EC 3.2.1.52
   H2O + Gm2A:Gm2-Ganglioside => N-Acetyl-D-Galactosamine + Alpha-N-Acetylneuraminosyl-(2->3)-Beta-D-Galactosyl-(1->4)-Beta-D-Glucosylceramide + Gm2A  (lysosome)
   Genes: HEXB or HEXD or HEXA